Organism: Bacillus subtilis 168
Source: DBTBS 4.1

Genes
Genes Synonyms Direction Genome position Function COG ID
yqfZ
+ 2588701..2589000

 
yqfY
+ 2589123..2590256 COG0821I

Operon evidence: Genome analysis
Reference: Eichenberger P, et al. (2003)

Promoters

Binding factor Regulation Location Absolute position Binding seq.(cis-element) Experimental evidence
SigE Promoter -38:+12 2588636..2588685 TTTGTCATGAATCGAAATGGACAAGCATACTATGGTATAAAATTTCGTAT Eichenberger P, et al. (2003): AR, 5'-RACE-PCR
SpoIIID Negative ND ND ND Eichenberger P, et al. (2004): GS AR

Terminator

Terminator sequence Absolute position Position from stop codon Free energy [kcal/mol] Downstream of
AAAAAGCTTGACGGGAACCCGTCAAGCTTTTTTGTGTTAGAA
     >>>>>>>>>    <<<<<<<<<
2590251..2590272
-5..16
-16.9
yqfY

Regulated operon: yqfZY
